Endoplasmatic reticulum stress caused by saturated free fatty acids
Non-alcoholic fatty liver disease and type 2 diabetes mellitus: The liver disease of our age?. Gábor Firneisz. World J Gastroenterol. 2014 Jul 21;20(27):9072-9089. PMC4112878, Figure 1

Endoplasmatic reticulum stress caused by saturated free fatty acids. Endoplasmatic reticulum stress caused by saturated free fatty acids, via three main mediators [inositol-requiring endoplasmic reticulum-to-nucleus signal kinase 1α (IRE1α), activating transcription factor 6 (ATF6) and RNA-dependent protein kinase (PRK)-like endoplasmic roticulum (ER) kinase (PERK)], results in the activation of c-Jun N-terminal kinase (JNK) and C/ CCAAT/enhancer binding protein (EBP) homologous protein. The sequence of BH3 protein activation based on a sensitizer and an activator group was described by Gurzov and Eizirik in β-cells[,]. The sensitizers bind the anti-apoptotic proteins Bcl-2, Bcl-XL and Mcl-1 and release the activators from this bond. JNK both mediates the induction of the sensitizer and the activator BH3 proteins and also activates Bax. Upregulation of Bcl-2 interacting mediator of cell death (BIM) and p53 upregulated modulator of apoptosis (PUMA) was also demonstrated in liver cells as a ruslt of free fatty acid (FFA) induction. Proinflammatory cytokines also activate JNK. ER sterss also results in CHOP actvation and subsequently the activation of the activator BH3 proteins. This complex signaling pathway might link the metabolic (saturated FFAs) stress and the effect of pro-inflammatory cytokines both in the pancreatic β-cell as well as in liver cells.

Text mining of the figure suggests these Homo sapiens genes: BAD, BIK, BAX, ATF6
